A glycan

Properties:
- Mass: 324.3
- Composition: (Gal)1 (L3,6-Anhydro-Gal)1

Name of this glycan: Neoagarobiose
KEGG glycan G10085
Also called: (Gal)1 (L3,6-Anhydro-Gal)1

Cross-references:
- CCSD
- GlyTouCan: G49831DI
- JCGGDB: JCGG-STR015153
